MNXR173900: type II phosphatidylinositol kinase

Reaction: L-1-phosphatidyl-inositols + ATP = H(+) + ADP + CPD-1108
Mass and charge balanced.
EC numbers: 2.7.1.67 (1-phosphatidylinositol 4-kinase)

The same reaction in each source database:
- ModelSEED rxn16850 (type II phosphatidylinositol kinase; 1-PHOSPHATIDYLINOSITOL-KINASE-RXN.c; 1-phosphatidylinositol 4-kinase; ATP:1-phosphatidyl-1D-myo-inositol 4-phosphotransferase; PI 4-kinase; PI kinase; PI4-kinase; PTDINS-4-kinase; Phosphatidylinositol 4-kinase; phosphatidylinositol 4-kinase; phosphatidylinositol kinase; phosphatidylinositol kinase (phosphorylating)): ATP + L-1-phosphatidyl-inositols = ADP + H+ + CPD-1108
- ModelSEED rxn16851 (type II phosphatidylinositol kinase; 1-PHOSPHATIDYLINOSITOL-KINASE-RXN.e; 1-phosphatidylinositol 4-kinase; ATP:1-phosphatidyl-1D-myo-inositol 4-phosphotransferase; PI 4-kinase; PI kinase; PI4-kinase; PTDINS-4-kinase; Phosphatidylinositol 4-kinase; phosphatidylinositol 4-kinase; phosphatidylinositol kinase; phosphatidylinositol kinase (phosphorylating)): ATP + L-1-phosphatidyl-inositols = ADP + H+ + CPD-1108
- ModelSEED rxn16852 (type II phosphatidylinositol kinase; 1-PHOSPHATIDYLINOSITOL-KINASE-RXN.g; 1-phosphatidylinositol 4-kinase; ATP:1-phosphatidyl-1D-myo-inositol 4-phosphotransferase; PI 4-kinase; PI kinase; PI4-kinase; PTDINS-4-kinase; Phosphatidylinositol 4-kinase; phosphatidylinositol 4-kinase; phosphatidylinositol kinase; phosphatidylinositol kinase (phosphorylating)): ATP + L-1-phosphatidyl-inositols = ADP + H+ + CPD-1108
- ModelSEED rxn16853 (type II phosphatidylinositol kinase; 1-PHOSPHATIDYLINOSITOL-KINASE-RXN.r; 1-phosphatidylinositol 4-kinase; ATP:1-phosphatidyl-1D-myo-inositol 4-phosphotransferase; PI 4-kinase; PI kinase; PI4-kinase; PTDINS-4-kinase; Phosphatidylinositol 4-kinase; phosphatidylinositol 4-kinase; phosphatidylinositol kinase; phosphatidylinositol kinase (phosphorylating)): ATP + L-1-phosphatidyl-inositols = ADP + H+ + CPD-1108
- ModelSEED rxn27453 (1-phosphatidylinositol 4-kinase; 1-PHOSPHATIDYLINOSITOL-KINASE-RXN.m; ATP:1-phosphatidyl-1D-myo-inositol 4-phosphotransferase; PI 4-kinase; PI kinase; PI4-kinase; PTDINS-4-kinase; Phosphatidylinositol 4-kinase; phosphatidylinositol 4-kinase; phosphatidylinositol kinase; phosphatidylinositol kinase (phosphorylating); type II phosphatidylinositol kinase): ATP + L-1-phosphatidyl-inositols = ADP + H+ + CPD-1108
